Increased, secretion of local growth factors leads to Increased, Cell Proliferation (mesothelium)
Key event relationship 1129, AOP-Wiki
Upstream event: Increased, secretion of local growth factors
Downstream event: Increased, Cell Proliferation (mesothelium)

Part of:
- Chronic cytotoxicity of the serous membrane leading to pleural/peritoneal mesotheliomas in the rat. (AOP 171)